MNXR189574: Demand for Gm1

Reaction: Ganglioside GM1 (homo sapiens) (MNXM1103858) [side 1] = Ganglioside GM1 (homo sapiens) (MNXM1103858) [side 2]
Mass and charge balanced. Transport between compartments.

The same reaction in each source database:
- BiGG DM_gm1_hs_n (Demand for Gm1): Ganglioside GM1 (homo sapiens) [model boundary] = Ganglioside GM1 (homo sapiens) [nucleus]
- BiGG EX_gm1_hs_e (Exchange of Ganglioside Gm1): Ganglioside GM1 (homo sapiens) [model boundary] = Ganglioside GM1 (homo sapiens) [extracellular]
- BiGG GM1tg (Ganglioside Gm1 Endocytosis): Ganglioside GM1 (homo sapiens) [Golgi] = Ganglioside GM1 (homo sapiens) [extracellular]
- BiGG GM1tl (Ganglioside Gm1 Endocytosis): Ganglioside GM1 (homo sapiens) [lysosome] = Ganglioside GM1 (homo sapiens) [extracellular]
- BiGG HMR_0831 (HMR 0831): Ganglioside GM1 (homo sapiens) [lysosome] = Ganglioside GM1 (homo sapiens) [cytosol]
